Cyclizine H1 Antihistamine Smooth Muscle Relaxation Action Pathway (SMP0174904)

Organism: Homo sapiens
Category: Metabolite Pathway / Drug Action

Description
Cyclizine is an H1 antihistamine and antiemetic drug used for the prevention and treatment of nausea, vomiting, and dizziness associated with motion sickness, and vertigo. H1-antihistamines interfere with the agonist action of histamine at the H1 receptor and are administered to attenuate inflammatory process in order to treat conditions such as allergic rhinitis, allergic conjunctivitis, and urticaria. H1-antihistamines act on H1 receptors in T-cells to inhibit the immune response, in blood vessels to constrict dilated blood vessels, and in smooth muscles of lungs and intestines to relax those muscles. H1-antihistamines interfere with the agonist action of histamine at the H1 receptor and are administered to attenuate inflammatory process in order to treat conditions such as allergic rhinitis, allergic conjunctivitis, and urticaria. H1-antihistamines act on H1 receptors in T-cells to inhibit the immune response, in blood vessels to constrict dilated blood vessels, and in smooth muscles of lungs and intestines to relax those muscles. Allergies causes blood vessel dilation which causes swelling (edema) and fluid leakage. Cyclizine also inhibits the H1 histamine receptor on bronchiole smooth muscle myocytes. This normally activates the Gq signalling cascade which activates phospholipase C which catalyzes the production of Inositol 1,4,5-trisphosphate (IP3) and Diacylglycerol (DAG). Because of the inhibition, IP3 doesn't activate the release of calcium from the sarcoplasmic reticulum, and DAG doesn't activate the release of calcium into the cytosol of the endothelial cell. This causes a low concentration of calcium in the cytosol, and it, therefore, cannot bind to calmodulin.Calcium bound calmodulin is required for the activation of myosin light chain kinase. This prevents the phosphorylation of myosin light chain 3, causing an accumulation of myosin light chain 3. This causes muscle relaxation, opening up the bronchioles in the lungs, making breathing easier.

Proteins
Protein kinase C alpha type (PRKCA, P17252); Myosin light chain kinase, smooth muscle (MYLK, Q15746); Histamine H1 receptor (HRH1, P35367); Voltage-dependent P/Q-type calcium channel subunit alpha-1A (CACNA1A, O00555); Voltage-dependent L-type calcium channel subunit beta-1 (CACNB1, Q02641); Voltage-dependent calcium channel subunit alpha-2/delta-2 (CACNA2D2, Q9NY47); Inositol 1,4,5-trisphosphate receptor type 1 (ITPR1, Q14643); Myosin light chain 3 (MYL3, P08590); Calmodulin-1 (CALM1, P0DP23); Phospholipase; Calmodulin; Kinase

Genes in the diagram
GNAQ, PLCB1, PPP1CB

Compounds and other labels in the diagram
Calcium; Cyclizine; diacylglycerol; Histamine; Inhibition; Inositol 1,4,5-trisphosphate; Magnesium; Manganese; Phosphatidylinositol 4,5-bisphosphate; Protein

References
PMID 29126136, PMID 17139284, PMID 17016423, PMID 6387510, PMID 6385987, PMID 7925473, PMID 12508121, PMID 3417683, PMID 3357795, PMID 2789520, PMID 11118617, PMID 10760467, PMID 9628581, PMID 10198165